Organism: Clostridium botulinum (strain Alaska E43 / Type E3)

Sub-pathway: D-glyceraldehyde 3-phosphate and acetaldehyde from 2-deoxy-alpha-D-ribose 1-phosphate
Step 1 of 2: Phosphopentomutase, gene deoB (CLH_1495), UniProt B2V0J5, EC 5.4.2.7
  2-deoxy-alpha-D-ribose 1-phosphate = 2-deoxy-D-ribose 5-phosphate [RHEA:27658]
  alpha-D-ribose 1-phosphate = D-ribose 5-phosphate [RHEA:18793]
  Cofactors: Mn(2+)
  Location: Cytoplasm
  Function: Isomerase that catalyzes the conversion of deoxy-ribose 1-phosphate (dRib-1-P) and ribose 1-phosphate (Rib-1-P) to deoxy-ribose 5-phosphate (dRib-5-P) and ribose 5-phosphate (Rib-5-P), respectively.
  Evidence for the pathway: by sequence model
Step 2 of 2: Deoxyribose-phosphate aldolase, gene deoC (CLH_0702), UniProt B2V184, EC 4.1.2.4
  2-deoxy-D-ribose 5-phosphate = D-glyceraldehyde 3-phosphate + acetaldehyde [RHEA:12821]
  Location: Cytoplasm
  Evidence for the pathway: by sequence model

Pathway: 2-deoxy-D-ribose 1-phosphate degradation (carbohydrate degradation) in Clostridium botulinum (strain Alaska E43 / Type E3).
